Organism: Homo sapiens
Type: enzyme
EC: 2.3.1.299, 2.3.1.24
Location: Golgi apparatus membrane; Multi-pass membrane protein; Multi-pass membrane protein; Isoform 1:Endoplasmic reticulum membrane
General function: Involved in sphingosine N-acyltransferase activity
Specific function: May be either a bona fide (dihydro)ceramide synthase or a modulator of its activity. When overexpressed in cells is involved in the production of sphingolipids containing mainly one fatty acid donor (N-linked stearoyl- (C18) ceramide) in a fumonisin B1-independent manner (By similarity).
Domains: TRAM_LAG1_CLN8 (PF03798)

Reactions:
Acyl-CoA+Sphingosine = Coenzyme A+N-Acylsphingosine (experimental data; R01496)
Acyl-CoA+Sphinganine = Coenzyme A+Dihydroceramide (experimental data; R06517)

Pathways:
sphingolipid metabolism

Associated metabolites:
Cer(d18:1/23:0); Cer(d18:1/12:0); Cer(d18:1/18:1(9Z)); Cer(d18:1/16:0); Cer(d18:1/18:0); Cer(d18:1/20:0); Cer(d18:1/22:0); Cer(d18:1/24:1(15Z)); Cer(d18:1/26:0); Cer(d18:1/24:0); Cer(d18:1/25:0); Dihydroceramide; Cer(t18:0/16:0); Cer(d18:0/12:0); Cer(d18:0/14:0); Cer(d18:0/16:0); Cer(d18:0/18:0); Cer(d18:0/18:1(11Z)); Cer(d18:0/18:1(9Z)); Cer(d18:0/20:0); Cer(d18:0/22:0); Cer(d18:0/22:1(13Z)); Cer(d18:0/23:0); Cer(d18:0/24:0); Cer(d18:0/24:1(15Z)); Cer(d18:0/25:0); Cer(d18:0/26:0); Cer(d18:0/26:1(17Z)); Cer(d18:1/14:0); Cer(d18:1/18:1(11Z)); Cer(d18:1/22:1(13Z)); 3-O-Sulfogalactosylceramide (d18:1/24:0); Galabiosylceramide (d18:1/9Z-18:1); Galabiosylceramide (d18:1/16:0); Galabiosylceramide (d18:1/18:0); Galabiosylceramide (d18:1/20:0); Galabiosylceramide (d18:1/22:0); Galabiosylceramide (d18:1/24:1(15Z)); Galabiosylceramide (d18:1/26:1(17Z)); Galabiosylceramide (d18:1/26:0); Galabiosylceramide (d18:1/24:0); Galabiosylceramide (d18:1/25:0); LacCer(d18:1/12:0); LacCer(d18:1/24:1(15Z)); LacCer(d18:1/26:1(17Z)); LacCer(d18:1/26:0); LacCer(d18:1/25:0); Trihexosylceramide (d18:1/12:0); Trihexosylceramide (d18:1/9Z-18:1); Trihexosylceramide (d18:1/16:0); Trihexosylceramide (d18:1/18:0); Trihexosylceramide (d18:1/20:0); Trihexosylceramide (d18:1/22:0); Trihexosylceramide (d18:1/24:1(15Z)); Trihexosylceramide (d18:1/26:1(17Z)); Trihexosylceramide (d18:1/24:0); Trihexosylceramide (d18:1/25:0); Tetrahexosylceramide (d18:1/12:0); Tetrahexosylceramide (d18:1/9Z-18:1); Tetrahexosylceramide (d18:1/16:0); Tetrahexosylceramide (d18:1/18:0); Tetrahexosylceramide (d18:1/20:0); Tetrahexosylceramide (d18:1/22:0); Tetrahexosylceramide (d18:1/24:1(15Z)); Tetrahexosylceramide (d18:1/26:1(17Z)); Tetrahexosylceramide (d18:1/26:0); Tetrahexosylceramide (d18:1/24:0); Tetrahexosylceramide (d18:1/25:0); GlcCer(d18:1/12:0); GlcCer(d18:1/9Z-18:1); GlcCer(d18:1/16:0); GlcCer(d18:1/18:0); GlcCer(d18:1/20:0); GlcCer(d18:1/22:0); GlcCer(d18:1/24:1(15Z)); GlcCer(d18:1/26:1(17Z)); GlcCer(d18:1/26:0); GlcCer(d18:1/24:0); GlcCer(d18:1/25:0); LacCer(d18:1/16:0); Galactosylceramide (d18:1/16:0); Galactosylceramide (d18:1/18:0); Galactosylceramide (d18:1/20:0); Galactosylceramide (d18:1/22:0); Galactosylceramide (d18:1/24:1(15Z)); Galactosylceramide (d18:1/26:1(17Z)); Galactosylceramide (d18:1/18:1(9Z)); LacCer(d18:1/18:0); Lactosyceramide (d18:1/18:1(9Z)); LacCer(d18:1/22:0); LacCer(d18:1/24:0); Inositol-P-ceramide; Mannosyl-diinositol-phosphorylceramide; Mannosyl-inositol-phosphorylceramide; 3-O-Sulfogalactosylceramide (d18:1/12:0); 3-O-Sulfogalactosylceramide (d18:1/14:0); 3-O-Sulfogalactosylceramide (d18:1/16:0); 3-O-Sulfogalactosylceramide (d18:1/18:0); 3-O-Sulfogalactosylceramide (d18:1/20:0); 3-O-Sulfogalactosylceramide (d18:1/22:0); 3-O-Sulfogalactosylceramide (d18:1/18:1(9Z)); 3-O-Sulfogalactosylceramide (d18:1/24:1(15Z)); 3-O-Sulfogalactosylceramide (d18:1/26:1(17Z)); Galactosylceramide (d18:1/12:0); Galactosylceramide (d18:1/14:0); Sphingosine; Coenzyme A; Sphinganine

Gene Ontology:
Biological process: small molecule metabolic process; ceramide biosynthetic process; phospholipid metabolic process
Cellular component: integral to membrane; endoplasmic reticulum membrane; Golgi membrane
Component: cell part; membrane part; intrinsic to membrane; integral to membrane
Molecular function: sphingosine N-acyltransferase activity

References:
PMID 15489334, PMID 15057824, PMID 2034669, PMID 9872981

Protein: Ceramide synthase 1 (gene CERS1, UniProt P27544, HMDBP02779); also called Longevity assurance gene 1 protein homolog 1, Protein UOG-1, CerS1, LAG1 longevity assurance homolog 1